Drug group: CYP1A2 substrate
KEGG drug group DG01892

## Class
- Metabolizing enzyme substrate

## Members
- Alosetron
- D07129  Alosetron (INN)
- D02829  Alosetron hydrochloride (USAN)  <US>
- Ondansetron
- D00456  Ondansetron (JAN/USP/INN)  <US>
- D00678  Ondansetron hydrochloride hydrate (JAN/USP)  <JP/US>
- Palonosetron
- D07175  Palonosetron (INN)
- D05343  Palonosetron hydrochloride (JAN/USP)  <JP/US>
- Fenfluramine
- D07945  Fenfluramine (INN)
- D04148  Fenfluramine hydrochloride (JAN/USAN)  <JP/US>
- Clopidogrel
- D07729  Clopidogrel (USP/INN)
- D00769  Clopidogrel bisulfate (USP); Clopidogrel sulfate (JP18); Clopidogrel sulfate tablets (JP18)  <JP/US>
- D10823  Clopidogrel hydrochloride
- D10824  Clopidogrel besilate
- D10513  Clopidogrel sulfate and aspirin  <JP>
- Lidocaine
- D00358  Lidocaine (JP18/USP/INN)  <JP/US>
- D02086  Lidocaine hydrochloride (JAN/USP)  <JP/US>
- D08127  Lidocaine hydrochloride monohydrate  <JP/US>
- Mexiletine
- D08215  Mexiletine (INN)
- D00639  Mexiletine hydrochloride (JP18/USP)  <JP/US>
- Propafenone
- D08435  Propafenone (INN)
- D00640  Propafenone hydrochloride (JP18/USP)  <JP/US>
- Propranolol
- D08443  Propranolol (INN)
- D00483  Propranolol hydrochloride (JP18/USP)  <JP/US>
- Carvedilol
- D00255  Carvedilol (JP18/USP/INN)  <JP/US>
- D03415  Carvedilol phosphate (USAN); Carvedilol phosphate hydrate (JAN)  <US>
- Terbinafine
- D02375  Terbinafine (USAN/INN)
- D02219  Terbinafine hydrochloride (JP18/USP)  <JP/US>
- Doxepin
- D07875  Doxepin (INN)
- D00814  Doxepin hydrochloride (USP)  <US>
- D05744  Roflumilast (JAN/USAN/INN)  <US>
- Caffeine
- D00528  Caffeine (USP); Anhydrous caffeine (JP18)  <JP>
- D01453  Caffeine hydrate (JP18)  <JP>
- D07603  Caffeine citrate (USP)  <US>
- D11976  Fezolinetant (JAN/USAN)  <US>
- Norfloxacin
- D00210  Norfloxacin (JP18/USP/INN)  <JP>
- D08287  Norfloxacin nicotinate
- D04859  Maribavir (JAN/USAN/INN)  <JP/US>
- Erlotinib
- D07907  Erlotinib (INN)
- D04023  Erlotinib hydrochloride (JAN/USAN)  <JP/US>
- Selumetinib
- D09666  Selumetinib (USAN/INN)
- D10024  Selumetinib sulfate (JAN/USAN)  <JP/US>
- Momelotinib
- D10315  Momelotinib (USAN/INN)
- D10358  Momelotinib dihydrochloride (USAN)
- D10889  Momelotinib hydrochloride hydrate (JAN)  <JP/US>
- Vorasidenib
- D11834  Vorasidenib (USAN/INN)
- D11835  Vorasidenib citrate (USAN); Vorasidenib citric acid hydrate (JAN)  <JP/US>
- Anagrelide
- D07455  Anagrelide (INN/BAN)
- D02933  Anagrelide hydrochloride (USP)
- D10255  Anagrelide hydrochloride hydrate (JAN)  <JP/US>
- D11817  Deucravacitinib (JAN/USAN)  <JP/US>
- Deuruxolitinib
- D11866  Deuruxolitinib (USAN)
- D11867  Deuruxolitinib phosphate (USAN)  <US>
- D01583  Pirfenidone (JAN/USAN/INN)  <JP/US>
- D08976  Pomalidomide (JAN/USAN/INN)  <JP/US>
- D11576  Naproxen and esomeprazole magnesium  <US>
- Tizanidine
- D08611  Tizanidine (INN)
- D00776  Tizanidine hydrochloride (JP18/USP)  <JP/US>
- Dantrolene
- D02347  Dantrolene (USAN/INN)
- D02274  Dantrolene sodium (USP); Dantrolene sodium hydrate (JP18)  <JP/US>
- Ropivacaine
- D08490  Ropivacaine (INN)
- D04048  Ropivacaine hydrochloride (USP); Ropivacaine hydrochloride hydrate (JAN)  <JP/US>
- Levobupivacaine
- D08116  Levobupivacaine (INN)
- D01287  Levobupivacaine hydrochloride (JAN/USAN)  <JP>
- D02740  Lidocaine and prilocaine  <JP/US>
- Naratriptan
- D08255  Naratriptan (INN)
- D00674  Naratriptan hydrochloride (JAN/USP)  <JP/US>
- D00415  Zolmitriptan (JAN/USP/INN)  <JP/US>
- D05928  Stiripentol (JAN/USAN/INN)  <JP>
- Ropinirole
- D08489  Ropinirole (USAN/INN)
- D00784  Ropinirole hydrochloride (JAN/USP)  <JP/US>
- Rasagiline
- D08469  Rasagiline (USAN/INN)
- D02562  Rasagiline mesylate (USAN); Rasagiline mesilate (JAN)  <JP/US>
- D10829  Rasagiline tartrate
- Loxapine
- D02340  Loxapine (USAN/INN)
- D00794  Loxapine succinate (USP)  <US>
- D08148  Loxapine hydrochloride
- D00283  Clozapine (JAN/USP/INN)  <JP/US>
- Olanzapine
- D00454  Olanzapine (JAN/USP/INN)  <JP/US>
- D06623  Olanzapine pamoate (USAN)  <US>
- Asenapine
- D11769  Asenapine (INN)  <US>
- D02995  Asenapine maleate (JAN/USAN)  <JP/US>
- Zolpidem
- D08690  Zolpidem (INN)
- D00706  Zolpidem tartrate (JP18/USP)  <JP/US>
- D08170  Melatonin (JAN)  <JP>
- D02689  Ramelteon (JAN/USAN/INN)  <JP/US>
- D09388  Tasimelteon (USAN/INN)  <US>
- Dexmedetomidine
- D00514  Dexmedetomidine (USAN/INN)
- D01205  Dexmedetomidine hydrochloride (JAN/USP)  <JP/US>
- Imipramine
- D08070  Imipramine (INN)
- D00815  Imipramine hydrochloride (JP18/USP)  <JP/US>
- D08071  Imipramine pamoate (USP)  <US>
- Clomipramine
- D07727  Clomipramine (INN)
- D00811  Clomipramine hydrochloride (JP18/USP)  <JP/US>
- Amitriptyline
- D07448  Amitriptyline (INN)
- D00809  Amitriptyline hydrochloride (JP18/USP)  <JP/US>
- Mianserin
- D08216  Mianserin (INN)
- D01358  Mianserin hydrochloride (JAN/USAN)  <JP>
- Mirtazapine
- D00563  Mirtazapine (JAN/USP/INN)  <JP/US>
- D11056  Mirtazapine hydrate (JAN)
- Duloxetine
- D07880  Duloxetine (INN)
- D01179  Duloxetine hydrochloride (JAN/USP)  <JP/US>
- Tacrine
- D08555  Tacrine (INN)
- D02068  Tacrine hydrochloride (USP)
- D00775  Riluzole (JAN/USP/INN)  <JP/US>
- D08575  Tetrabenazine (JAN/INN)  <JP/US>
- D10687  Abametapir (USAN/INN)
- D02017  Oxtriphylline (USP); Choline theophyllinate (INN); Choline theophylline (JAN)
- Theophylline
- D00371  Theophylline (JP18)  <JP/US>
- D01712  Theophylline sodium acetate (JAN)
- D06103  Theophylline (USP)
- D06104  Theophylline sodium glycinate (USP)
- Aminophylline
- D00227  Aminophylline (USP/INN)
- D05429  Aminophylline hydrate (JP18)  <JP>
- D11630  Aminophylline dihydrate  <US>
- Ramosetron
- D08466  Ramosetron (INN)
- D02016  Ramosetron hydrochloride (JAN)  <JP>
- Sarpogrelate
- D08508  Sarpogrelate (INN)
- D01624  Sarpogrelate hydrochloride (JP18)  <JP>
- Diazoxide
- D00294  Diazoxide (JAN/USP/INN)  <JP/US>
- D12987  Diazoxide choline (USAN)  <US>
- D04052  Epinephrine and lidocaine hydrochloride  <JP/US>
- D04813  Lidocaine hydrochloride and epinephrine bitartrate  <JP/US>
- D11851  Butalbital, acetaminophen, caffeine and codeine phosphate  <US>
- D11553  Lidocaine and tetracaine
